Caption: Modulation of the contact pathway [±CTI], TFWall, exogenous concentrations of rFVIIa, and collagen and its resultant effects on platelet deposition and fibrin formation. Results from perfusion of WB from Hemophilia A or B patients over TF/collagen indicate a crucial role of FIXa/FVIIIa in driving high FXa levels and subsequent thrombin production that produces fibrin under flow. Recombinant FVIIa localization to the platelet surface in combination with contact pathway engagement (FXIIa→FXIa) also drives FXa production, which then results in fibrin formation under flow. Thrombin feedback activation of platelets (not shown) would be expected to reinforce both platelet activation (and procoagulant activity) and platelet deposition to some extent through PAR1/4 signaling.
Paper: Recombinant Factor VIIa addition to hemophilic blood perfused over collagen/tissue factor can sufficiently bypass the Factor IXa/VIIIa defect to rescue fibrin generation. Ruizhi Li, et al. Haemophilia. ;23(5):759-768. PMC5623167, F7
Pathway figure: Recombinant Factor VIIa addition to hemophilic blood perfused over collagen/tissue factor can sufficiently bypass the Factor IXa/VIIIa defect to rescue fibrin generation
